Organism: Homo sapiens
EC: 3.1.3.16
Location: Cytoplasmic; Nucleus; Nucleus; Nucleus; Cytoplasm; nucleolus; nucleoplasm
General function: Involved in hydrolase activity
Specific function: Protein phosphatase that associates with over 200 regulatory proteins to form highly specific holoenzymes which dephosphorylate hundreds of biological targets. Protein phosphatase 1 (PP1) is essential for cell division, and participates in the regulation of glycogen metabolism, muscle contractility and protein synthesis. Involved in regulation of ionic conductances and long-term synaptic plasticity. May play an important role in dephosphorylating substrates such as the postsynaptic density-associated Ca(2+)/calmodulin dependent protein kinase II. Component of the PTW/PP1 phosphatase complex, which plays a role in the control of chromatin structure and cell cycle progression during the transition from mitosis into interphase. Regulates NEK2 function in terms of kinase activity and centrosome number and splitting, both in the presence and absence of radiation-induced DNA damage. Regulator of neural tube and optic fissure closure, and enteric neural crest cell (ENCCs) migration during development.
Domains: Metallophos (PF00149)

Reactions
A phosphoprotein + Water = a protein + Phosphate (experimental data)

Pathways
Alcoholism (map05034); Amphetamine addiction (map05031); Dopaminergic synapse (map04728); Excitatory Neural Signalling Through 5-HTR 4 and Serotonin (SMP00309); Excitatory Neural Signalling Through 5-HTR 6 and Serotonin (SMP00312); Excitatory Neural Signalling Through 5-HTR 7 and Serotonin (SMP00311); Focal adhesion (map04510); Herpes simplex virus 1 infection (map05168); Hippo signaling pathway (map04390); Insulin signaling pathway (map04910); Intracellular Signalling Through FSH Receptor and Follicle Stimulating Hormone (SMP00333); Intracellular Signalling Through Histamine H2 Receptor and Histamine (SMP00335); Intracellular Signalling Through LHCGR Receptor and Luteinizing Hormone/Choriogonadotropin (SMP00338); Long-term potentiation (map04720); mRNA surveillance pathway (map03015); Oocyte meiosis (map04114); Proteoglycans in cancer (map05205); Regulation of actin cytoskeleton (map04810); Vascular smooth muscle contraction (map04270)

Associated metabolites
Fe2+; Manganese; Phosphate; Glycogen; Calcium; Water

Gene Ontology
Biological process: protein dephosphorylation; small molecule metabolic process; triglyceride catabolic process; lung development; branching morphogenesis of a tube; cell cycle; cell division; negative regulation of transforming growth factor beta receptor signaling pathway; transforming growth factor beta receptor signaling pathway; glycogen metabolic process; regulation of glycogen biosynthetic process; regulation of glycogen catabolic process
Cellular component: cytosol; glycogen granule; dendritic spine; MLL5-L complex; perikaryon; protein phosphatase type 1 complex; nucleolus; PTW/PP1 phosphatase complex
Function: catalytic activity; hydrolase activity
Molecular function: protein serine/threonine phosphatase activity; ribonucleoprotein complex binding; metal ion binding

References
PMID 14702039, PMID 15489334, PMID 18669648, PMID 19690332, PMID 18088087, PMID 19377461, PMID 11739654, PMID 11564868, PMID 12226088, PMID 15705855, PMID 17965019, PMID 8392016, PMID 2161401, PMID 9023344, PMID 11839776, PMID 17890166, PMID 8384581

Protein: Serine/threonine-protein phosphatase PP1-alpha catalytic subunit (gene PPP1CA, UniProt P62136, HMDBP08684, locus 11q13); also called PP-1A